MNXR166698: FGFT 1

Reaction: N(2)-formyl-N(1)-(5-phospho-beta-D-ribosyl)glycinamide + (6S)-5,6,7,8-tetrahydrofolate + 2 H(+) = N(1)-(5-phospho-beta-D-ribosyl)glycinamide + (6R)-5,10-methenyltetrahydrofolate + H2O
Mass and charge balanced.
Compounds:
- N(2)-formyl-N(1)-(5-phospho-beta-D-ribosyl)glycinamide (MNXM1094915; chebi:147286), C8H13N2O9P, charge -2, SMILES O=CNCC(=O)N[C@@H]1O[C@H](COP(=O)([O-])[O-])[C@@H](O)[C@H]1O
- (6S)-5,6,7,8-tetrahydrofolate (MNXM1103936; chebi:57453), C19H21N7O6, charge -2, SMILES NC1=NC2=C(N[C@@H](CNC3=CC=C(C(=O)N[C@@H](CCC(=O)[O-])C(=O)[O-])C=C3)CN2)C(=O)N1
- H(+) (MNXM1; mnx:PROTON), H, charge 1, SMILES [H+]
- N(1)-(5-phospho-beta-D-ribosyl)glycinamide (MNXM1104522; chebi:143788), C7H14N2O8P, charge -1, SMILES [NH3+]CC(=O)N[C@@H]1O[C@H](COP(=O)([O-])[O-])[C@@H](O)[C@H]1O
- (6R)-5,10-methenyltetrahydrofolate (MNXM511; chebi:57455), C20H20N7O6, charge -1, SMILES NC1=NC2=C(C(=O)N1)[N+]1=CN(C3=CC=C(C(=O)N[C@@H](CCC(=O)[O-])C(=O)[O-])C=C3)C[C@H]1CN2
- H2O (WATER; mnx:WATER), H2O, charge 0, SMILES [H]O[H]
EC numbers: 2.1.2.2 (phosphoribosylglycinamide formyltransferase 1)

The same reaction in each source database:
- BiGG FGFT: N1-(5-Phospho-D-ribosyl)glycinamide + H2O H2O + 5,10-Methenyltetrahydrofolate = N2-Formyl-N1-(5-phospho-D-ribosyl)glycinamide + 3 H+ + 5,6,7,8-Tetrahydrofolate
- BiGG FGFT_1 (FGFT 1): N2-Formyl-N1-(5-phospho-D-ribosyl)glycinamide + 2 H+ + 5,6,7,8-Tetrahydrofolate = N1-(5-Phospho-D-ribosyl)glycinamide + H2O H2O + 5,10-Methenyltetrahydrofolate
- BiGG FGFTh (N2-Formyl-N1-(5-phospho-D-ribosyl)glycinamide formyltransferase, chloroplast): N1-(5-Phospho-D-ribosyl)glycinamide + H2O H2O + 5,10-Methenyltetrahydrofolate = N2-Formyl-N1-(5-phospho-D-ribosyl)glycinamide + 3 H+ + 5,6,7,8-Tetrahydrofolate
- BiGG FGFTm (N2-Formyl-N1-(5-phospho-D-ribosyl)glycinamide formyltransferase, mitochondria): H2O H2O + 5,10-Methenyltetrahydrofolate + N1-(5-Phospho-D-ribosyl)glycinamide = 3 H+ + 5,6,7,8-Tetrahydrofolate + N2-Formyl-N1-(5-phospho-D-ribosyl)glycinamide
- KEGG R04326: 5'-Phosphoribosylglycinamide + 5,10-Methenyltetrahydrofolate + H2O <=> 5'-Phosphoribosyl-N-formylglycinamide + Tetrahydrofolate
- Rhea 31131: N(1)-(5-phospho-beta-D-ribosyl)glycinamide + (6R)-5,10-methenyltetrahydrofolate + H2O = N(2)-formyl-N(1)-(5-phospho-beta-D-ribosyl)glycinamide + (6S)-5,6,7,8-tetrahydrofolate + 2 H(+)
- ModelSEED rxn03005 (R04326; N2-Formyl-N1-(5-phospho-D-ribosyl)glycinamide formyltransferase): 2 H+ + Tetrahydrofolate + N-Formyl-GAR = H2O + 5-10-Methenyltetrahydrofolate + GAR
- ModelSEED rxn33724 (N2-Formyl-N1-(5-phospho-D-ribosyl)glycinamide formyltransferase; rxn804_p): H2O + 5-10-Methenyltetrahydrofolate + GAR = 2 H+ + Tetrahydrofolate + N-Formyl-GAR
- ModelSEED rxn35343 (N2-Formyl-N1-(5-phospho-D-ribosyl)glycinamide formyltransferase, mitochondria; N2-Formyl-N1-(5-phospho-D-ribosyl)glycinamide formyltransferase; R_FGFTm): 2 H+ + Tetrahydrofolate + N-Formyl-GAR = H2O + 5-10-Methenyltetrahydrofolate + GAR
- VMH THFHL: 2 h + 5,6,7,8-Tetrahydrofolate + N2-Formyl-N1-(5-phospho-D-ribosyl)glycinamide => Water + 5,10-Methenyltetrahydrofolate + N1-(5-Phospho-D-ribosyl)glycinamide
